Nucleoside (cpd00595) in ModelSEED biochemistry

formula C5H9O4R, charge 0, mass 134.0; SMILES *[C@@H]1O[C@H](CO)[C@@H](O)[C@H]1O

Synonyms: a ribonucleoside; an N-D-ribosylpyrimidine; ribonucleosides

KEGG C00801; MetaCyc Pyrimidine-Ribonucleosides; ChEBI 18254

Formed in:
- Nucleoside 5'-phosphate + Deoxynucleoside <=> Deoxynucleoside 5'-phosphate + Nucleoside (rxn02101, EC 2.7.1.77)
- H2O + Nucleotide <=> Phosphate + Nucleoside (rxn06018, EC 3.1.3.31)
- Deoxynucleoside + Nucleotide <=> Deoxynucleoside 5'-phosphate + Nucleoside (rxn07242, EC 2.7.1.77)
- 2-Deoxy-D-ribosyl-base + Nucleotide <=> Deoxynucleoside 5'-phosphate + Nucleoside (rxn14234)
- Nucleoside 5'-phosphate + 2-Deoxy-D-ribosyl-base <=> Deoxynucleoside 5'-phosphate + Nucleoside (rxn14373)
- H2O + a ribonucleoside 3'-phosphate <=> Phosphate + Nucleoside (rxn48601)
- H2O + a ribonucleoside 5'-phosphate <=> Phosphate + Nucleoside (rxn48758)
- Deoxynucleoside + a ribonucleoside 5'-phosphate <=> Deoxyribonucleotide + Nucleoside (rxn49320)
Consumed in:
- Deoxynucleoside 5'-phosphate + Nucleoside <=> Deoxynucleoside + Nucleoside 3'-phosphate (rxn03616, EC 2.7.1.77)